SMIM22 (Homo sapiens): relations recorded in Comparative Toxicogenomics Database
This database curates links between chemicals and genes. Its gene-to-gene pairs are inferred by rule, often only because both genes are linked to the same chemical, so the cited papers may not show a direct effect.

SMIM22 has its state changed by AQP7 [PMID 11972053, 32406909]; AQP9 [PMID 11972053, 19341753, 32406909]; AS3MT [PMID 28537708, 32406909]; CTSL [PMID 23968587, 32406909]; GSTO1 [PMID 16930657, 32406909]; PNP [PMID 12928150, 19248796, 32406909]; SLCO1B1 [PMID 16479312, 32406909].
SMIM22 is affected by all-trans-retinoic acid [PMID 23724009]; arsenite(3-) [PMID 32406909]; cisplatin [PMID 27392435]; permethrin [PMID 37047231]; silicon dioxide [PMID 25895662].
SMIM22 is in a complex with G3BP1.